Relations of Homo sapiens UNC45A in Comparative Toxicogenomics Database, through Pathway Commons
This database curates links between chemicals and genes. Its gene-to-gene pairs are inferred by rule, often only because both genes are linked to the same chemical, so the cited papers may not show a direct effect.

UNC45A has its expression controlled by FGF2 [PMID 37664457].
UNC45A is affected by 2,3,7,8-tetrachlorodibenzodioxine [PMID 11489354, 33387578]; 3,3',5,5'-tetrabromobisphenol A [PMID 31675489]; 4,4'-sulfonyldiphenol [PMID 34186270]; FR900359 [PMID 37730182]; aristolochic acid A [PMID 33212167]; benzo[a]pyrene [PMID 27901495]; bisphenol A [PMID 34186270, 37567409]; bisphenol F [PMID 34186270]; caffeine [PMID 35688186]; cobalt dichloride [PMID 19320972]; deguelin [PMID 33512557]; diazinon [PMID 22964155]; hydralazine [PMID 17183730]; ivermectin [PMID 32959892]; paracetamol [PMID 22230336]; propanal [PMID 26079696]; sunitinib [PMID 31533062]; valproic acid [PMID 17183730, 29154799].